Pathway figure: Translating IL-6 biology into effective treatments
Paper: Translating IL-6 biology into effective treatments. Ernest H. Choy, et al. Nat Rev Rheumatol. 2020 Apr 23 :1-11. PMC7178926, F2

Caption: IL-6 participates in a broad spectrum of biological events, such as synovial inflammation, immune responses, haematopoiesis and acute-phase reactions. a | IL-6 binds to IL-6 receptor (IL-6R) and glycoprotein 130 (gp130) to form a hexameric complex. Both membrane-bound IL-6R and soluble IL-6R can be part of the hexameric complex and are associated with the classical signalling and trans-signalling pathways, respectively. Intracellular signalling pathways involve the Janus kinase (JAK) and signal transducer and activator of transcription (STAT) pathway. Pharmacological inhibitors of IL-6 signalling prevent IL-6 from binding to IL-6R by targeting either the cytokine itself or the receptor. b | In the context of disease, IL-6 can have both local inflammatory and systemic effects. Some of the manifestations of the diseases for which IL-6 inhibitors are approved could be explained by the effects of IL-6, on the basis of both preclinical and clinical data. IL-6 has been implicated in the pathogenesis of diseases, including rheumatoid arthritis, systemic juvenile idiopathic arthritis (sJIA), Castleman disease, giant cell arteritis, Takayasu arteritis and cytokine release syndrome, among others. c | As IL-6 has multiple roles in the dysfunction of the immune and inflammatory systems, anti-IL-6R therapy could relieve various symptoms such as fever, fatigue, pain, joint destruction, anaemia and others. CRP, C-reactive protein; MMP, matrix metalloprotease; RANKL, receptor activator of NF-κB ligand; SAA, serum amyloid A; Teff cell, effector T cell; Treg cell, regulatory T cell; VEGF, vascular endothelial growth factor.
